Pathway figure: A hypothetical network of transcriptional regulatory associations for the yeast cell response to glucose limitation under QN stress
Paper: Transcriptomic Profiling of the Saccharomyces cerevisiae Response to Quinine Reveals a Glucose Limitation Response Attributable to Drug-Induced Inhibition of Glucose Uptake . Sandra C. dos Santos, et al. Antimicrob Agents Chemother. 2009 Dec;53(12):5213-5223. PMC2786357, F5
Text mining of the figure suggests these Homo sapiens genes: NRG1, RFTN1, LGALS4

Caption: (a) A hypothetical network of transcriptional regulatory associations for the yeast cell response to glucose limitation under QN stress. The regulatory network was based on the microarray results listed in Table S1 in the supplemental material and on the documented regulatory associations between transcription factors and their target genes, as compiled in the YEASTRACT database (www.yeastract.com) (). The entire upregulated data set was entered as target genes and grouped according to the respective regulators. Only transcription factors that have been described in the literature as regulators under glucose-limited conditions were included in the model network, together with MTH1 and SNF3, two target genes (white boxes) of the glucose-sensing pathway that are activated in response to QN. Documented associations may be direct, e.g., immunoprecipitation experiments (solid lines), or indirect, e.g., microarray data (dashed lines). The percentage of genes regulated by each transcription factor relative to the total number of genes in the data set is shown. The light-gray boxes indicate transcription factors that are included in the QN-upregulated data set. (b) The growth inhibition phenotype of S. cerevisiae cells induced by QN is reverted upon supplementation of medium with glucose. Suspensions of BY4741 parental strain cells grown to mid-exponential phase in basal medium were serially diluted and spotted on QN-containing MM4 plates, supplemented or not with 1% glucose (for a final 3% concentration). OD600s of cell cultures, from top to bottom, were 0.025, 0.005, and 0.0025.
